MNXR156006: reaction in the MetaNetX namespace

Reaction: 2-L-Carboxy-2,3-dihydroindole-5,6-quinone (MNXM1092919) = CO2 (MNXM13) + dopamine (MNXM205)
Not balanced or not checked.
Compounds:
- 2-L-Carboxy-2,3-dihydroindole-5,6-quinone (MNXM1092919; biggM:dpchr)
- CO2 (MNXM13; chebi:16526), CO2, charge 0, SMILES O=C=O
- dopamine (MNXM205; chebi:59905), C8H12NO2, charge 1, SMILES [NH3+]CCC1=CC=C(O)C(O)=C1

The same reaction in each source database:
- BiGG DPCHR: CO2 CO2 + Dopamine = H+ + 2-L-Carboxy-2,3-dihydroindole-5,6-quinone
